Pathway: L-serine biosynthesis
Organism: Yersinia pseudotuberculosis serotype O:3 (strain YPIII)

Class: Amino-acid biosynthesis

Sub-pathway: L-serine from 3-phospho-D-glycerate
Step 2 of 3: Phosphoserine aminotransferase, gene serC (YPK_2671), UniProt B1JRE0, EC 2.6.1.52
  O-phospho-L-serine + 2-oxoglutarate = 3-phosphooxypyruvate + L-glutamate [RHEA:14329]
  4-(phosphooxy)-L-threonine + 2-oxoglutarate = (R)-3-hydroxy-2-oxo-4-phosphooxybutanoate + L-glutamate [RHEA:16573]
  Cofactors: pyridoxal 5'-phosphate
  Location: Cytoplasm
  Function: Catalyzes the reversible conversion of 3-phosphohydroxypyruvate to phosphoserine and of 3-hydroxy-2-oxo-4-phosphonooxybutanoate to phosphohydroxythreonine.
  Evidence for the pathway: by sequence model
